The proposed mechanisms by which norepinephrine (NE) and corticosterone/cortisol (CORT) regulate sterile inflammation
Neuroendocrine Regulation of Brain Cytokines After Psychological Stress. John D Johnson, et al. J Endocr Soc. 2019 Jul 1;3(7):1302-1320. PMC6595533, F2

Schematic of the proposed mechanisms by which norepinephrine (NE) and corticosterone/cortisol (CORT) regulate sterile inflammation. NE promotes inflammation by (i) facilitating glutamate (GLUT) release and production of ATP by astrocytes that then promote the oligomerization of the NLRP3 inflammasome; (ii) acting at β-ARs to induce IL-1β production through a cAMP/ERK-dependent pathway, which can lead to IL-1β acting in an autocrine fashion to induce NFκB signaling pathways and production of NLRP3, IL-6, TNF-α, and pro-IL-1β; and (iii) causing the release of HSP72, which acts at TLR 2/4 to stimulate NFκB signaling. CORT promotes inflammation by (i) causing the release of HMGB1, which activates TLR 2/4 signaling pathways and (ii) downregulating CD200R and CX3CR1, which are negative regulators of inflammatory responses in microglia. NE and CORT also have anti-inflammatory properties that include inhibiting NFκB signaling and upregulating IL-1RA, IL-1R2, IL-10, and IκBα. CORT also has the ability to suppress noradrenergic activity, thereby reducing NE release. ERK, extracellular signal-regulated kinase; IL-1R2, IL-1 receptor type 2; IκBα, nuclear factor of κ light polypeptide gene enhancer in β-cells inhibitor α; CD200R, CD200 receptor; CX3CR1, CX3C receptor type 1.

Possible Homo sapiens genes, matched automatically to the figure's text: CORT, HMGB1, CX3CR1, CR1, XCR1, NLRP3, IL1R2, IL1R1
